Category: Airway smooth muscle cells
Organism: Homo sapiens
Source: PanglaoDB, cell type

Members (4):
1. ACTA2, FOXF1, GATA5, NOG